MNXR178365: RXN0-1140.c

Reaction: diphosphate (MNXM11) + SUCB-LIPOATE (MNXM683023) + AMP (MNXM728294) = (R)-lipoate (MNXM1371179) + ATP (MNXM3) + E2O-MONOMER (MNXM511653)
Not balanced or not checked.
Compounds:
- diphosphate (MNXM11; chebi:33019), HO7P2, charge -3, SMILES [H]OP(=O)([O-])OP(=O)([O-])[O-]
- SUCB-LIPOATE (MNXM683023; seedM:cpd29576)
- AMP (MNXM728294; chebi:456215), C10H12N5O7P, charge -2, SMILES NC1=NC=NC2=C1N=CN2[C@@H]1O[C@H](COP(=O)([O-])[O-])[C@@H](O)[C@H]1O
- (R)-lipoate (MNXM1371179; chebi:83088), C8H13O2S2, charge -1, SMILES O=C([O-])CCCC[C@@H]1CCSS1
- ATP (MNXM3; chebi:30616), C10H12N5O13P3, charge -4, SMILES NC1=NC=NC2=C1N=CN2[C@@H]1O[C@H](COP(=O)([O-])OP(=O)([O-])OP(=O)([O-])[O-])[C@@H](O)[C@H]1O
- E2O-MONOMER (MNXM511653; seedM:cpd29214)

The same reaction in each source database:
- ModelSEED rxn28557 (RXN0-1140.c): ATP + (R)-Lipoic acid + E2O-MONOMER = PPi + AMP + SUCB-LIPOATE
